Organism: Escherichia coli (strain K12 / DH10B)

Member: TDP-N-acetylfucosamine:lipid II N-acetylfucosaminyltransferase, gene wecF (ECDH10B_3982), UniProt B1XAG4, EC 2.4.1.325
  beta-D-ManNAcA-(1->4)-alpha-D-GlcNAc-di-trans,octa-cis-undecaprenyl diphosphate + dTDP-4-acetamido-4,6-dideoxy-alpha-D-galactose = alpha-D-FucNAc4-(1->4)-beta-D-ManNAcA-(1->4)-D-GlcNAc-undecaprenyl diphosphate + dTDP + H(+) [RHEA:28759]
  Location: Cell inner membrane; Peripheral membrane protein
  Function: Catalyzes the synthesis of Und-PP-GlcNAc-ManNAcA-Fuc4NAc (Lipid III), the third lipid-linked intermediate involved in ECA synthesis.
  Evidence for the pathway: by sequence model
Member: UDP-N-acetyl-D-mannosaminuronic acid transferase, gene wecG (ECDH10B_3984), UniProt B1XAG6, EC 2.4.1.180
  UDP-N-acetyl-alpha-D-mannosaminouronate + N-acetyl-alpha-D-glucosaminyl-di-trans,octa-cis-undecaprenyl diphosphate = beta-D-ManNAcA-(1->4)-alpha-D-GlcNAc-di-trans,octa-cis-undecaprenyl diphosphate + UDP + H(+) [RHEA:28366]
  Function: Catalyzes the synthesis of Und-PP-GlcNAc-ManNAcA (Lipid II), the second lipid-linked intermediate involved in enterobacterial common antigen (ECA) synthesis.
  Evidence for the pathway: by sequence model
Member: Probable ECA polymerase, gene wzyE (ECDH10B_3983), UniProt B1XAG5
  Location: Cell inner membrane; Multi-pass membrane protein
  Function: Probably involved in the polymerization of enterobacterial common antigen (ECA) trisaccharide repeat units.
  Evidence for the pathway: by sequence model

Pathway: enterobacterial common antigen biosynthesis (bacterial outer membrane biogenesis) in Escherichia coli (strain K12 / DH10B).
